NAD(P) transhydrogenase subunit alpha (pntA, b1603, UniProt P07001); also called Nicotinamide nucleotide transhydrogenase subunit alpha, Pyridine nucleotide transhydrogenase subunit alpha

Organism: Escherichia coli K-12 MG1655
EC: 7.1.1.1
Location: Cell inner membrane; Multi-pass membrane protein
General function: Involved in oxidoreductase activity
Specific function: The transhydrogenation between NADH and NADP is coupled to respiration and ATP hydrolysis and functions as a proton pump across the membrane

Pathways:
NAD phosphorylation and dephosphorylation (PW002081)

Reactions:
NADPH + NAD => NADP + NADH (PMID 22102590)
NAD + NADPH <=> NADH + NADP
Hydrogen ion + NADH + NADP => NADPH + NAD
NADH + NADP + 2 Hydrogen ion => 2 Hydrogen ion + NAD + NADPH

Metabolites:
Hydrogen ion; NAD; NADH; NADP; NADPH

Gene Ontology:
Function: binding; catalytic activity; NAD(P)+ transhydrogenase (AB-specific) activity; NAD(P)+ transhydrogenase activity; oxidoreductase activity; oxidoreductase activity, acting on NADH or NADPH; oxidoreductase activity, acting on NADH or NADPH, NAD or NADP as acceptor
Process: establishment of localization; hydrogen transport; metabolic process; oxidation reduction; proton transport; transport

References:
PMID 1633824, PMID 9097039, PMID 9278503, PMID 3525165, PMID 15919996, PMID 16738553, PMID 16083909, PMID 1932078